# Acer2, alkaline ceramidase 2 (Rattus norvegicus)

Lipid-related gene in the LIPID MAPS Proteome Database (LMP013358). Gene ID 313339. UniProt D3ZNW4.

Synonyms: Asah3l;
Alternate names: alkaline ceramidase 2;
Map Location: 5q32
KEGG pathways: Metabolic pathways; Sphingolipid metabolism; Sphingosine biosynthesis
Reactome pathways: Metabolism; Metabolism of lipids and lipoproteins; Sphingolipid de novo biosynthesis; Sphingolipid metabolism
GO function: dihydroceramidase activity (IEA)
GO process: activation of cysteine-type endopeptidase activity involved in apoptotic process (IEA); cellular response to drug (IEA); ceramide metabolic process (IEA); negative regulation of cell adhesion mediated by integrin (IEA); negative regulation of cell-matrix adhesion (IEA); negative regulation of protein glycosylation in Golgi (IEA); positive regulation of cell death (IEA); positive regulation of cell proliferation (IEA); response to retinoic acid (IEA); sphingosine biosynthetic process (IEA)
GO component: integral component of Golgi membrane (IEA)
Domains: Ceramidase